# cyclohex-1-ene-1-carbonyl-CoA dehydrogenase
KEGG ortholog K19066
EC: 1.3.8.10

[Reactions catalysed]
Cyclohex-1-ene-1-carbonyl-CoA + Electron-transferring flavoprotein <=> Cyclohexa-1,5-diene-1-carbonyl-CoA + Reduced electron-transferring flavoprotein (R09252)

[Pathways]
Benzoate degradation (map00362)
Microbial metabolism in diverse environments (map01120)

[Functional classification]
Enzymes > 1. Oxidoreductases > 1.3  Acting on the CH-CH group of donors > 1.3.8  With a flavin as acceptor > 1.3.8.10  cyclohex-1-ene-1-carbonyl-CoA dehydrogenase

[References]
Kung JW et al. Cyclohexanecarboxyl-coenzyme A (CoA) and cyclohex-1-ene-1-carboxyl-CoA dehydrogenases, two enzymes involved in the fermentation of benzoate and crotonate in Syntrophus aciditrophicus. J Bacteriol 195:3193-200 (2013) doi:10.1128/JB.00322-13
